# small nucleolar RNA SNORA15
KEGG ortholog K26325
Symbol: SNORA15, ACA15

[Functional classification]
  KEGG Orthology (KO) > Brite Hierarchies > Protein families: genetic information processing > Ribosome biogenesis
  KEGG Orthology (KO) > Brite Hierarchies > RNA family > Non-coding RNAs
  Ribosome biogenesis > Related small nucleolar RNAs > Box H/ACA snoRNAs > SnoRNAs act as guides for pseudouridynation
  Non-coding RNAs > Small nucleolar RNA

[Genes in model organisms]
  Homo sapiens (human): SNORA15B-1, SNORA15B-2, 124900485, SNORA15
  Mus musculus (house mouse): Snora15
  Rattus norvegicus (rat): 120093419, 120095412, Snora15b-2, 120097583, 120097585, 120097586, 120098361, 120101238, 120101239, 120103272

[References]
  Kiss AM et al. Human box H/ACA pseudouridylation guide RNA machinery. Mol Cell Biol 24:5797-807 (2004) doi:10.1128/MCB.24.13.5797-5807.2004
